Guar gum (NF)
KEGG drug D04403

[Efficacy]
  Pharmaceutic aid (tablet binder, tablet disintegrant)

[Interactions]
  Drug interaction

[Class]
  Antidiabetic agent
  DG02044  Hypoglycemic agent

[Classification]
  Anatomical Therapeutic Chemical (ATC) classification > A ALIMENTARY TRACT AND METABOLISM > A10 DRUGS USED IN DIABETES > A10B BLOOD GLUCOSE LOWERING DRUGS, EXCL. INSULINS > A10BX Other blood glucose lowering drugs, excl. insulins > A10BX01 Guar gum
  Drug groups > Antidiabetic agent > DG02044  Hypoglycemic agent

[Comment]
  Component of Avicel CE-15 (TN)
  ATC code: A10BX01

[Cross-references]
  CAS: 9000-30-0
  PubChem: 47206285
  NIKKAJI: J203.762I
